C4B (complement component 4B (Chido blood group))
Signalling relations curated in SPIKE. Organism: Homo sapiens.

- Member of: complement C4 components (family)